RHEA:36347: tRNA 4-demethylwyosine synthase (AdoMet-dependent)

Enzyme classification: EC 4.1.3.44, tRNA 4-demethylwyosine synthase (AdoMet-dependent)
Equation: N(1)-methylguanosine(37) in tRNA(Phe) + pyruvate + S-adenosyl-L-methionine = 4-demethylwyosine(37) in tRNA(Phe) + 5'-deoxyadenosine + L-methionine + CO2 + H2O
Participants:
- N(1)-methylguanosine(37) in tRNA(Phe): GENERIC:10165; reactive part N(1)-methylguanosine residue (CHEBI:73542, position 37)
- pyruvate: CHEBI:15361; formula C3H3O3, charge -1; SMILES CC(=O)C(=O)[O-]
- S-adenosyl-L-methionine [S-adenosyl-L-methionine zwitterion]: CHEBI:59789; formula C15H23N6O5S, charge 1; SMILES C[S+](CC[C@H]([NH3+])C(=O)[O-])C[C@H]1O[C@@H](n2cnc3c(N)ncnc32)[C@H](O)[C@@H]1O
- 4-demethylwyosine(37) in tRNA(Phe): GENERIC:10164; reactive part 4-demethylwyosine residue (CHEBI:64315, position 37)
- 5'-deoxyadenosine: CHEBI:17319; formula C10H13N5O3, charge 0; SMILES C[C@H]1O[C@@H](n2cnc3c(N)ncnc32)[C@H](O)[C@@H]1O
- L-methionine [L-methionine zwitterion]: CHEBI:57844; formula C5H11NO2S, charge 0; SMILES CSCC[C@H]([NH3+])C(=O)[O-]
- CO2 [carbon dioxide]: CHEBI:16526; formula CO2, charge 0; SMILES O=C=O
- H2O [water]: CHEBI:15377; formula H2O, charge 0; SMILES O
Reaction SMILES (left to right): *O[C@H]1[C@@H](O)[C@H](N2C=NC3=C2N=C(N)N(C)C3=O)O[C@@H]1COP(*)(=O)[O-].CC(=O)C(=O)[O-].C[S+](CC[C@H]([NH3+])C(=O)[O-])C[C@H]1O[C@@H](N2C=NC3=C2N=CN=C3N)[C@H](O)[C@@H]1O>>*O[C@H]1[C@@H](O)[C@H](N2/C=N\C3=C2N=C2NC(C)=CN2C3=O)O[C@@H]1COP(*)(=O)[O-].C[C@H]1O[C@@H](N2C=NC3=C(N)N=CN=C32)[C@H](O)[C@@H]1O.CSCC[C@H]([NH3+])C(=O)[O-].O=C=O.[H]O[H]
Status: approved, chemically balanced.
Gene Ontology function: GO:0102521 tRNA-4-demethylwyosine synthase activity
Cross-references: MetaCyc RXN-14516; KEGG R10552

Enzymes curated in Swiss-Prot (13 proteins, 12 organisms):
- Methanocaldococcus jannaschii (strain ATCC 43067 / DSM 2661 / JAL-1 / JCM 10045 / NBRC 100440) (Methanococcus jannaschii): taw1, S-adenosyl-L-methionine-dependent tRNA 4-demethylwyosine synthase (Q57705; experimental; PMID:22026549)
- Pyrococcus abyssi (strain GE5 / Orsay): taw1, S-adenosyl-L-methionine-dependent tRNA 4-demethylwyosine synthase (Q9V1F9; experimental; PMID:23043105)
- Arabidopsis thaliana (Mouse-ear cress): TYW1, S-adenosyl-L-methionine-dependent tRNA 4-demethylwyosine synthase (Q8RXN5)
- Danio rerio (Zebrafish) (Brachydanio rerio): tyw1, S-adenosyl-L-methionine-dependent tRNA 4-demethylwyosine synthase TYW1 (Q08C92; physiological direction left-to-right; by similarity)
- Homo sapiens (Human): TYW1B, S-adenosyl-L-methionine-dependent tRNA 4-demethylwyosine synthase TYW1B (Q6NUM6; physiological direction left-to-right; by similarity); TYW1, S-adenosyl-L-methionine-dependent tRNA 4-demethylwyosine synthase TYW1 (Q9NV66; physiological direction left-to-right; by similarity)
- Mus musculus (Mouse): Tyw1, S-adenosyl-L-methionine-dependent tRNA 4-demethylwyosine synthase TYW1 (Q8BJM7; physiological direction left-to-right; by similarity)
- Oryza sativa subsp. japonica (Rice): TYW1, S-adenosyl-L-methionine-dependent tRNA 4-demethylwyosine synthase (Q8H8N3)
- Pongo abelii (Sumatran orangutan) (Pongo pygmaeus abelii): TYW1, S-adenosyl-L-methionine-dependent tRNA 4-demethylwyosine synthase TYW1 (Q5REF9; physiological direction left-to-right; by similarity)
- Pyrococcus horikoshii (strain ATCC 700860 / DSM 12428 / JCM 9974 / NBRC 100139 / OT-3): taw1, S-adenosyl-L-methionine-dependent tRNA 4-demethylwyosine synthase (O59412; by sequence model)
- Saccharomyces cerevisiae (strain ATCC 204508 / S288c) (Baker's yeast): TYW1, S-adenosyl-L-methionine-dependent tRNA 4-demethylwyosine synthase (Q08960; physiological direction left-to-right; curator inference; PMID:16162496, PMID:16642040)
- Schizosaccharomyces pombe (strain 972 / ATCC 24843) (Fission yeast): tyw1, S-adenosyl-L-methionine-dependent tRNA 4-demethylwyosine synthase (O59761)
- Xenopus laevis (African clawed frog): tyw1, S-adenosyl-L-methionine-dependent tRNA 4-demethylwyosine synthase TYW1 (Q2KHP8; physiological direction left-to-right; by similarity)

Literature: PMID:22026549, PMID:23043105
